Organism: Escherichia coli str. K-12 substr. MG1655
Source: Abasy Atlas

Activated targets (10):
- yjbG (b4028), conserved protein: strong evidence
- rcsA (b1951), positive DNA-binding transcriptional regulator of capsular polysaccharide synthesis, activates its own expression: strong evidence
- yjbE (b4026), predicted protein: strong evidence
- yjbF (b4027), predicted lipoprotein: strong evidence
- wcaA (b2059), predicted colanic acid biosynthesis glycosyl transferase: strong evidence
- yjbH (b4029), predicted porin: strong evidence
- wcaB (b2058), predicted colanic acid biosynthesis acyl transferase: strong evidence
- wzb (b2061), protein-tyrosine phosphatase: strong evidence
- wzc (b2060), protein-tyrosine kinase: strong evidence
- wza (b2062), lipoprotein required for capsular polysaccharide translocation through the outer membrane: strong evidence

Repressed targets (6):
- flhC (b1891), FlhC: strong evidence
- flhD (b1892), FlhD: strong evidence
- csgG (b1037), curli secretion channel: strong evidence
- csgF (b1038), curli assembly component: strong evidence
- csgE (b1039), curli transport specificity factor: strong evidence
- csgD (b1040), CsgD DNA-binding transcriptional dual regulator: strong evidence

Regulon: RcsAB regulon
